Type: chemical
Organism: Homo sapiens

Targets:
- [this chemical] down-regulates KIF11 by chemical inhibition. Other

Regulator: N-(3-aminopropyl)-N-[(1R)-1-[7-chloro-4-oxo-3-(phenylmethyl)-2-quinazolinyl]-2-methylpropyl]-4-methylbenzamide
Identifier: CHEBI:94692